LPL1 (SGD:S000005585)
GO-CAM causal activity model. Organism: Saccharomyces cerevisiae S288C.

Annotated activities:
- LPL1 acts in lipid homeostasis [PMID 25014274]
- LPL1 has phosphatidylcholine lysophospholipase A1 activity; input phosphatidylethanolamine 38:0 zwitterion [PMID 25014274]
Other statements:
- LPL1 (located in endoplasmic reticulum) [PMID 26928762]
- LPL1 (located in lipid droplet) [PMID 25014274]